TARDBP (TAR DNA binding protein)
Signalling relations curated in SPIKE. Organism: Homo sapiens.

- Interacts with: NSFL1C (IP) [PMID 16169070]; MED19 (Y2H) [PMID 17145710]; RAD23B (IP) [PMID 16713569]; EXOC5 (IP) [PMID 16713569]; LAMB1 (IP) [PMID 16713569]; SETDB1 (IP) [PMID 16169070]; EXOSC10 (Y2H) [PMID 17145710]; ZHX1 (IP) [PMID 16169070, 16713569]; XRN2 (IP) [PMID 16189514]; MED10 (Y2H) [PMID 17145710]; MED29 (Y2H) [PMID 17145710]